Pathway figure: Exosomal cargos-mediated metabolic reprogramming in tumor microenvironment
Paper: Exosomal cargos-mediated metabolic reprogramming in tumor microenvironment. Shiming Tan, et al. J Exp Clin Cancer Res. 2023;42:59. PMC9999652, F7
Possible Homo sapiens genes, matched automatically to the figure's text: HNRNPA1, USP7, PKM, SIX1, SLC38A2, SLC7A5, ALOX15, SNHG3, TUG1, ANXA2, LINC01614

Caption: The mechanism of CAFs-derived exosomal cargos regulate metabolic reprogramming of tumor cells. CAFs regulate metabolic reprogramming of tumor cells mainly by exosomal nucleic acids. Exosomal miR-522 activates the USP7/hnRNPA1 pathway by targeting ALOX15, blocking the accumulation of lipid-ROS. Exosomal SNHG3 inhibits OXPHOS and promotes glycolysis through the miR-330-5p/PKM axis. Exosomal TUG1 promotes glycolysis through the miR-524-5p/SIX1 axis. Exosomal LINC01614 enhances tumor cells glutamine uptake by up-regulating glutamine transporters SLC38A2 and SLC7A5. In addition, exosomal mtDNA can lead to endocrine therapy resistance in OXPHOS-dependent breast cancer
